GIV3727
Type: synthetic organic

Targets:
1. TAS2R31 [TAS2R31] (antagonist; pIC50 5.5; human; PMID 20537538)
2. TAS2R40 [TAS2R40] (antagonist; pIC50 5.2; human; PMID 20537538)
3. TAS2R43 [TAS2R43] (antagonist; pIC50 4.9; human; PMID 20537538)